A biosynthetic gene cluster
Organism: Aspergillus flavus NRRL3357 (NCBI taxon 332952)
Biosynthetic class: NRPS, Type I
Locus: CP059871.1, positions 1196775-1211873
Annotation: completeness unknown, quality questionable.

Genes, in cluster order
G4B84_009365 (QMW33899.1; 366 aa, - strand): hypothetical protein. predicted role: biosynthetic, additional; domain order PKS_ER
G4B84_009366 (QMW33900.1; 1042 aa, - strand): hypothetical protein. predicted role: biosynthetic; domain order AMP-binding - PP-binding - TD
G4B84_009367 (QMW33901.1; 334 aa, + strand): hypothetical protein. predicted role: other
G4B84_009368 (QMW33902.1; 524 aa, - strand): hypothetical protein. predicted role: biosynthetic, additional; domains p450
G4B84_009369 (QMW33903.1; 516 aa, + strand): hypothetical protein. predicted role: biosynthetic, additional; domains p450
G4B84_009370 (QMW33904.1; 494 aa, - strand): hypothetical protein. predicted role: transport

References: PMID 23281040, doi:10.1002/anie.201207456

This cluster makes actinopolymorphol C, morpholine containing hemiacetal piperazine compound, piperazine compound 2, piperazine compound 1 and 4 more (MIBiG BGC0002167).

Compounds
actinopolymorphol C: SMILES C1=CC(=CC=C1CC2=CN=C(C=N2)CC3=CC=C(C=C3)O)O; database ids npatlas:NPA004279
morpholine containing hemiacetal piperazine compound: SMILES OC1=CC=C(C[C@]2(O)CN[C@@H](CC3=CC=C(O)C=C3)CO2)C=C1
piperazine compound 2: SMILES OC1=CC=C(C[C@@H]2CN[C@@H](CC3=CC=C(O)C=C3)CN2)C=C1
piperazine compound 1: SMILES OC1=CC=C(C[C@H]2CN[C@@H](CC3=CC=C(O)C=C3)CN2)C=C1
3-(p-hydroxyphenyl)-1,2-propanediol: SMILES OC1=CC=C(C=C1)CC(O)CO
N,N-dioxide containing derivate: SMILES OC1=CC=C(CC2=[N+]([O-])C=C(CC3=CC=C(O)C=C3)[N+]([O-])=C2)C=C1
O-sulfonated actinopolymorphol C: SMILES OC1=CC=C(CC2=CN=C(CC3=CC=C(OS(=O)([O-])=O)C=C3)C=N2)C=C1
C-3 sulfonylated derivative: SMILES OC1=CC=C(CC2=NC=C(CC3=CC=C(O)C=C3)N=C2S(=O)([O-])=O)C=C1